CXCL5
Organism: Homo sapiens
Identifier: P42830
Protein name: C-X-C motif chemokine 5

Regulation collected from pathway and interaction resources:
- MMP9 (Matrix metalloproteinase-9) activates CXCL5 [HINT, HPRD, HPRD-phos, SPIKE, Wang; PMID 10095777, 12950257, 16189514]
- RELA (Transcription factor p65) induces transcription of CXCL5 [CytReg, DoRothEA-A, HOCOMOCO, HTRI, HTRIdb, JASPAR, TRRUST, DoRothEA confidence A; PMID 11559712, 24337575]
- AR (Androgen receptor) regulates transcription of CXCL5 [HTRIdb; PMID 20610535]
- EBF1 (Transcription factor COE1) induces transcription of CXCL5 [CytReg; PMID 17374609]
- EGR1 (Early growth response protein 1) induces transcription of CXCL5 [CytReg, PAZAR, DoRothEA confidence D; PMID 24337575]
- ETV5 (ETS translocation variant 5) induces transcription of CXCL5 [CytReg; PMID 20799334]
- FOXP3 (Forkhead box protein P3) regulates transcription of CXCL5 [HTRIdb; PMID 20554955]
- HSF1 (Heat shock factor protein 1) induces transcription of CXCL5 [CytReg; PMID 21266308]
- NFKB1 (Nuclear factor NF-kappa-B p105 subunit) induces transcription of CXCL5 [CytReg, DoRothEA-A, HTRI, HTRIdb, RegNetwork, TRED, TRRUST, DoRothEA confidence A; PMID 11559712]
- NR3C1 (Glucocorticoid receptor) induces transcription of CXCL5 [CytReg; PMID 25064128]
- SP1 (Transcription factor Sp1) induces transcription of CXCL5 [CytReg, DoRothEA-A, ExTRI, HTRI, HTRIdb, TRRUST, DoRothEA confidence A; PMID 11559712]
- SP3 (Transcription factor Sp3) induces transcription of CXCL5 [ExTRI, HTRI, HTRIdb, DoRothEA confidence D; PMID 11559712]
- ZNF148 (Zinc finger protein 148) induces transcription of CXCL5 [CytReg, DoRothEA-A, ExTRI, HTRI, HTRIdb, TRRUST, DoRothEA confidence A; PMID 11559712]
- hsa-miR-588 targets the mRNA of CXCL5 [miRTarBase; PMID 33323542]
- Cleavage at Ala41 by MMP9 [HPRD; PMID 10095777, 12950257]
- Cleavage at Val43 by MMP9 [HPRD; PMID 10095777, 12950257]
- Cleavage at Leu44 by MMP9 [HPRD; PMID 10095777]
- Binding partners, no direction known: MMP1 [HINT, InnateDB; PMID 17375198, 18660381]

Intercellular roles and location: extracellular, intracellular, ligand, secreted
SIGNOR pathways: Chemokines PDAC